Pattern of USP35 negatively regulates the MAVS signaling pathway to attenuate type I interferon production
Deubiquitination enzyme USP35 negatively regulates MAVS signaling to inhibit anti-tumor immunity. Heping Zhang, et al. Cell Death Dis. 2025 Dec;16(1). PMC11868397, F7

RNA virus is induced by exogenous RNA and cytoplasmic dsRNA, which activates the MAVS signaling pathway. However, USP35 inhibits the MAVS-TBK1-IRF3 signaling pathway through its deubiquitinating activity, thereby attenuating the production of type I interferons. The schematic was created using the Figdraw website

Candidate Homo sapiens genes, from OCR of the figure and alias matching: MAVS, TBK1, IRF3, USP35
